Organism: Rattus norvegicus
Assembly: Homopentamer

Components:
1. Chrna7 processed chain (Neuronal acetylcholine receptor subunit alpha-7, UniProt Q05941-PRO_0000000369), 5 copies

Ligands: acetylcholine (CHEBI:15355); nicotine (CHEBI:18723)
Evidence: physical interaction evidence used in manual assertion (ECO:0000353); intact:EBI-10767155
References: PMID 10353988, PMID 19481063, PMID 10627589, PMID 19176801, PMID 19126755, PMID 25460185

Complex: Neuronal nicotinic acetylcholine receptor complex, alpha7
Complex Portal accession: CPX-233
Also called: neuronal nicotinic cholinergic receptor complex, alpha7; ionotropic acetylcholine receptor complex; neuronal nicotinic acetylcholine-gated receptor complex; neuronal nicotinic acetylcholine-gated cation channel complex; neuronal nicotinic acetylcholine-gated receptor-channel complex; neuronal nicotinic acetylcholine-gated ion channel complex; neuronal acetylcholine receptor; alpha7

A ligand-gated ion channel receptor complex that is sensitive to endogenous achetylcholine and exogenous agonists such as nicotine and alpha-bungarotoxin. Ligand binding causes a conformational change of the receptor resulting in the formation of a pore that is permeable to Na+ and/or Ca2+ (inward) and K+ (outward) thereby depolarising the neuron. Mediates fast, short-lived, mainly presynaptic, transmission of neurotransmitters. Found in the Central Nervous System (fore- and midbrain, cerebellum, hippocampus, hypothalamus) and autonomic ganglia (e.g. ciliary ganglia) and retina. Also located non-synaptically. Suppresses inflammatory responses and is up-regulated by pro-inflammatory cytokines, such as TNF-alpha. Promotes endothelial proliferation.

Properties: Homopentamer. The alpha subunit always supplies the ‘plus’-side of the ligand binding interface and determines ligand affinity whilst any subunit can supply the ‘minus’-binding side which determines ligand selectivity. Has five ligand binding sides, one in each protomer interface. Each subunit has four transmembrane domains and the transmembrane domains 2 line the channel influencing channel conductance and ion selectivity. Signal sequences guide cotranslational assembly in the ER membrane. Palmitoylation of cysteine residues during assembly influence cell-specific expression on the plasma membrane. N-linked, NH2-terminal glycosylation is required for insertion into the plasma membrane. Phosphorylation of the cytoplasmic loop regulates assembly, expression and function. MW ~290 kD for pentamer.

Gene Ontology: regulation of nitric oxide metabolic process (GO:0080164); acetylcholine binding (GO:0042166); nicotinic acetylcholine-gated receptor-channel complex (GO:0005892); membrane depolarization (GO:0051899); acetylcholine-gated cation channel activity (GO:0022848)